Organism: Burkholderia mallei ATCC 23344
Source: RegPrecise 3
Regulator type: Transcription factor
Size: 5 genes in 2 operons
Method: comparative genomics reconstruction; positions are relative to the first gene's start codon

Regulated operons:
- gbtA-gbtD-gbtB. Site: GTGGTTC-(16)-ATGGTTC-(9)-GAACCGT at -107 (score 11.9). Genes: gbtA (BMAA0431): Predicted gamma-aminobutyrate ABC transporter, ATP-binding component; gbtD (BMAA0432): Predicted gamma-aminobutyrate ABC transporter, periplasmic binding protein; gbtB (BMAA0433): Predicted gamma-aminobutyrate ABC transporter, permease component.
- gabT-gabD. Site: TTGGCTC-(16)-ATGGCTC-(9)-GAGCCAA at -139 (score 11.9). Genes: gabT (BMAA1480): Gamma-aminobutyrate:alpha-ketoglutarate aminotransferase (EC 2.6.1.19); gabD (BMAA1481): Succinate-semialdehyde dehydrogenase [NADP+] (EC 1.2.1.16).

Regulon: GabR regulon
Biological process: Gamma-aminobutyrate utilization
Effector: Gamma-aminobutyric acid
Regulator family: GntR/MocR
Regulator locus tag: BMAA0430, BMAA1478.1
Regulog: GabR - Burkholderia
